Collagen fibril organization enabled by ltbp1 Drer
GO-CAM causal activity model. Organism: Danio rerio.

Activities:
1. activity of ltbp1 [mutant phenotype: PMID 33991472]
   is causally upstream of or within bone morphogenesis [mutant phenotype: PMID 33991472]

2. activity of ltbp1 [mutant phenotype: PMID 33991472]
   is causally upstream of or within bone mineralization [mutant phenotype: PMID 33991472]

3. activity of ltbp1 [mutant phenotype: PMID 33991472]
   is causally upstream of or within collagen fibril organization [mutant phenotype: PMID 33991472]
Other statements:
- bone morphogenesis
- collagen fibril organization
- ltbp1
- molecular_function

Gene products: ltbp1